unm_hu304 (ZFIN:ZDB-GENE-100813-1)
Organism: Danio rerio
Type: Gene Ontology causal activity model

Annotated activities:
- ZDB-GENE-100813-1 acts causally upstream of or within embryonic heart tube left/right pattern formation [mutant phenotype: ZFIN:ZDB-PUB-100730-1]